AMP biosynthesis via salvage pathway in Staphylococcus aureus (strain COL)

Class: Purine metabolism

Sub-pathway: AMP from ADP
Step 1 of 1: Adenylate kinase, gene adk (SACOL2218), UniProt Q5HDX9, EC 2.7.4.3
  AMP + ATP = 2 ADP [RHEA:12973]
  Location: Cytoplasm
  Function: Catalyzes the reversible transfer of the terminal phosphate group between ATP and AMP. Plays an important role in cellular energy homeostasis and in adenine nucleotide metabolism.
  Evidence for the pathway: by sequence model

Sub-pathway: AMP from adenine
Step 1 of 1: Adenine phosphoribosyltransferase, gene apt (SACOL1690), UniProt Q5HFC8, EC 2.4.2.7
  AMP + diphosphate = 5-phospho-alpha-D-ribose 1-diphosphate + adenine [RHEA:16609]
  Location: Cytoplasm
  Function: Catalyzes a salvage reaction resulting in the formation of AMP, that is energically less costly than de novo synthesis.
  Evidence for the pathway: by sequence model
